AOPs of amorphous silica nanoparticles: ROS-mediated oxidative stress increased respiratory dysfunction and diseases.
Adverse outcome pathway 481, AOP-Wiki. Short name: AOPs of SiNPs: ROS-mediated oxidative stress increased respiratory toxicity.

Events in order:
1. Molecular initiating event: Increase, Reactive oxygen species [cellular level]
2. Key event: Airway epithelial injury [cellular level]
3. Key event: Activation, Macrophages [cellular level]
4. Key event: Pulmonary epithelial injury [cellular level]
5. Key event: Activation, Fibroblasts [cellular level]
6. Key event: Airway inflammation [organ level]
7. Key event: Pulmonary inflammation [organ level]
8. Key event: Pulmonary fibrosis [organ level]
9. Key event: Increase, Oxidative Stress [molecular level]
10. Key event: Increase, Mitochondrial dysfunction [cellular level]
11. Adverse outcome: Increased incidence of respiratory disease [individual level]
12. Adverse outcome: Dysfunction of respiratory system [individual level]

Causal links:
- Increase, Reactive oxygen species -> Increase, Oxidative Stress (adjacent, evidence high, quantitative understanding high)
- Increase, Oxidative Stress -> Increase, Mitochondrial dysfunction (adjacent, evidence high, quantitative understanding high)

Prototypical stressors: Silica nanoparticles

Life stages: Adults

Known modulating factors:
调制因子 （MF） | 影响或结果 | 涉及的 KER（S）
| |